Category: Cataract, Pulverulent
Organism: Homo sapiens
Source: DisGeNet, disease

Members (9):
- BFSP2, CRYBB1, CRYBB2, CRYGC, CRYGD, GJA3, GJA8, MAF, VIM